3-(2'-deoxy-beta-D-erythro-pentofuranosyl)pyrimido(1,2-alpha)purin-10(3H)-one
Homo sapiens, Comparative Toxicogenomics Database, MeSH C491625

3-(2'-deoxy-beta-D-erythro-pentofuranosyl)pyrimido(1,2-alpha)purin-10(3H)-one metabolite results in decreased activity of protein:
- POLI (PMID 34860508)

Effects on cell and tissue processes:
- 3-(2'-deoxy-beta-D-erythro-pentofuranosyl)pyrimido(1,2-alpha)purin-10(3H)-one results in increased DNA modification, in Colon, Cell Line, Tumor, Mitochondria, Chromosomes (PMID 29438559)
- 3-(2'-deoxy-beta-D-erythro-pentofuranosyl)pyrimido(1,2-alpha)purin-10(3H)-one results in increased DNA modification, in HEK293 Cells, Mitochondria, Chromosomes (PMID 29438559)
- 3-(2'-deoxy-beta-D-erythro-pentofuranosyl)pyrimido(1,2-alpha)purin-10(3H)-one results in increased DNA modification, in Hep G2 Cells, Mitochondria, Chromosomes (PMID 29438559)
- 9-(3-oxoprop-1-enyl)adenine promotes the reaction [3-(2'-deoxy-beta-D-erythro-pentofuranosyl)pyrimido(1,2-alpha)purin-10(3H)-one results in increased DNA modification], in Colon, Cell Line, Tumor, Mitochondria, Chromosomes (PMID 29438559)
- Antimycin A promotes the reaction [3-(2'-deoxy-beta-D-erythro-pentofuranosyl)pyrimido(1,2-alpha)purin-10(3H)-one results in increased DNA modification], in Colon, Cell Line, Tumor, Mitochondria, Chromosomes (PMID 29438559)
- MitoTEMPO inhibits the reaction [3-(2'-deoxy-beta-D-erythro-pentofuranosyl)pyrimido(1,2-alpha)purin-10(3H)-one results in increased DNA modification], in Colon, Cell Line, Tumor, Mitochondria, Chromosomes (PMID 29438559)
- MitoTEMPO inhibits the reaction [3-(2'-deoxy-beta-D-erythro-pentofuranosyl)pyrimido(1,2-alpha)purin-10(3H)-one results in increased DNA modification], in HEK293 Cells, Mitochondria, Chromosomes (PMID 29438559)
- MitoTEMPO inhibits the reaction [3-(2'-deoxy-beta-D-erythro-pentofuranosyl)pyrimido(1,2-alpha)purin-10(3H)-one results in increased DNA modification], in Hep G2 Cells, Mitochondria, Chromosomes (PMID 29438559)
- MitoTEMPO inhibits the reaction [Antimycin A promotes the reaction [3-(2'-deoxy-beta-D-erythro-pentofuranosyl)pyrimido(1,2-alpha)purin-10(3H)-one results in increased DNA modification]], in Colon, Cell Line, Tumor, Mitochondria, Chromosomes (PMID 29438559)
- MitoTEMPO inhibits the reaction [Rotenone promotes the reaction [3-(2'-deoxy-beta-D-erythro-pentofuranosyl)pyrimido(1,2-alpha)purin-10(3H)-one results in increased DNA modification]], in Colon, Cell Line, Tumor, Mitochondria, Chromosomes (PMID 29438559)
- MitoTEMPO inhibits the reaction [Rotenone promotes the reaction [3-(2'-deoxy-beta-D-erythro-pentofuranosyl)pyrimido(1,2-alpha)purin-10(3H)-one results in increased DNA modification]], in HEK293 Cells, Mitochondria, Chromosomes (PMID 29438559)
- MitoTEMPO inhibits the reaction [Rotenone promotes the reaction [3-(2'-deoxy-beta-D-erythro-pentofuranosyl)pyrimido(1,2-alpha)purin-10(3H)-one results in increased DNA modification]], in Hep G2 Cells, Mitochondria, Chromosomes (PMID 29438559)
- Rotenone promotes the reaction [3-(2'-deoxy-beta-D-erythro-pentofuranosyl)pyrimido(1,2-alpha)purin-10(3H)-one results in increased DNA modification], in Colon, Cell Line, Tumor, Mitochondria, Chromosomes (PMID 29438559)
- Rotenone promotes the reaction [3-(2'-deoxy-beta-D-erythro-pentofuranosyl)pyrimido(1,2-alpha)purin-10(3H)-one results in increased DNA modification], in HEK293 Cells, Mitochondria, Chromosomes (PMID 29438559)
- Rotenone promotes the reaction [3-(2'-deoxy-beta-D-erythro-pentofuranosyl)pyrimido(1,2-alpha)purin-10(3H)-one results in increased DNA modification], in Hep G2 Cells, Mitochondria, Chromosomes (PMID 29438559)
